Organism: Bacillus anthracis (strain A0248)

Member: 2-succinylbenzoate--CoA ligase, gene menE (BAA_5120), UniProt C3PCK3, EC 6.2.1.26
  2-succinylbenzoate + ATP + CoA = 2-succinylbenzoyl-CoA + AMP + diphosphate [RHEA:17009]
  Function: Converts 2-succinylbenzoate (OSB) to 2-succinylbenzoyl-CoA (OSB-CoA).
  Evidence for the pathway: by sequence model

Sub-pathway: menaquinol from 1,4-dihydroxy-2-naphthoate
Step 2 of 2: Demethylmenaquinone methyltransferase, gene menG (BAA_1603), UniProt C3P5A0, EC 2.1.1.163
  a 2-demethylmenaquinol + S-adenosyl-L-methionine = a menaquinol + S-adenosyl-L-homocysteine + H(+) [RHEA:42640]
  Function: Methyltransferase required for the conversion of demethylmenaquinol (DMKH2) to menaquinol (MKH2).
  Evidence for the pathway: by sequence model

Pathway: menaquinone biosynthesis (quinol/quinone metabolism) in Bacillus anthracis (strain A0248).
